MNXR163456: (E)-phenylacetaldehyde oxime,[reduced NADPH---hemoprotein reductase]:oxygen oxidoreductase

Reaction: (R)-mandelonitrile (MNXM1106179) + [Oxidized NADPH---hemoprotein reductase] (MNXM729103) + 2 H2O (WATER) = (E)-phenylacetaldehyde oxime (MNXM1108058) + [Reduced NADPH---hemoprotein reductase] (MNXM728239) + O2 (MNXM735438)
Not balanced or not checked.
EC numbers: 1.14.14.44 (phenylacetaldehyde oxime monooxygenase)

The same reaction in each source database:
- KEGG R11732 ((E)-phenylacetaldehyde oxime,[reduced NADPH---hemoprotein reductase]:oxygen oxidoreductase): (E)-Phenylacetaldoxime + [Reduced NADPH---hemoprotein reductase] + Oxygen <=> Mandelonitrile + [Oxidized NADPH---hemoprotein reductase] + 2 H2O
